Hexa, hexosaminidase A (Mus musculus)
=====================================

Lipid-related gene in the LIPID MAPS Proteome Database (LMP000141). Gene ID 15211. UniProt P29416.

Synonyms: Hex-1
Alternate names: beta-hexosaminidase subunit alpha; hexosaminidase subunit A; beta-N-acetylhexosaminidase subunit alpha; N-acetyl-beta-glucosaminidase subunit alpha
Map Location: 9 B 9 32.02 cM
EC Number: 3.2.1.52
Catalytic Activity: Hydrolysis of terminal non-reducing N-acetyl- D-hexosamine residues in N-acetyl-beta-D-hexosaminides.
Function: Responsible for the degradation of GM2 gangliosides, and a variety of other molecules containing terminal N-acetyl hexosamines, in the brain and other tissues.
Similarity: Belongs to the glycosyl hydrolase 20 family. {ECO:0000305}.
Subcellular Location: Lysosome.
Subunit: There are 3 forms of beta-hexosaminidase: hexosaminidase A is a trimer composed of one alpha chain, one beta-A chain and one beta-B chain; hexosaminidase B is a tetramer of two beta-A and two beta-B chains; hexosaminidase S is a homodimer of two alpha chains. The two beta chains are derived from the cleavage of a precursor chain (By similarity). {ECO:0000250}.
Tissue Specificity: Ubiquitous. Most abundant in testis, adrenal, epididymis and heart. Low levels seen in the liver. {ECO:0000269 PubMed:7896264}.
KEGG pathways: Amino sugar and nucleotide sugar metabolism; Glycosphingolipid biosynthesis - globo series; Lysosome
GO function: beta-N-acetylhexosaminidase activity (IDA)
GO process: adult walking behavior (IMP); carbohydrate metabolic process (IEA); cell morphogenesis involved in neuron differentiation (IMP); ganglioside catabolic process (IMP); glycosaminoglycan metabolic process (IGI); lipid storage (IMP); locomotory behavior (IGI); lysosome organization (IMP); myelination (IGI); neuromuscular process controlling balance (IGI); neuromuscular process controlling posture (IMP); sensory perception of sound (IGI); sexual reproduction (IMP); skeletal system development (IGI); SMAD protein signal transduction (IDA)
GO component: lysosome (IDA); membrane (IDA)
Domains: Beta-hexosaminidase, eukaryotic type, N-terminal; Beta_hexosaminidase_sua/sub; Chitobiase/beta-hexosaminidase domain 2-like; Glycoside hydrolase family 20, catalytic core; Glycoside hydrolase superfamily; Glycoside hydrolase, catalytic domain